Organism: Acinetobacter baumannii (strain ACICU)

Sub-pathway: S-adenosyl-L-methionine from L-methionine
Step 1 of 1: S-adenosylmethionine synthase, gene metK (ACICU_01564), UniProt B2HYY9, EC 2.5.1.6
  L-methionine + ATP + H2O = S-adenosyl-L-methionine + phosphate + diphosphate [RHEA:21080]
  Cofactors: Mg(2+), K(+)
  Location: Cytoplasm
  Evidence for the pathway: by sequence model

Pathway: S-adenosyl-L-methionine biosynthesis (amino-acid biosynthesis) in Acinetobacter baumannii (strain ACICU).
